A drug group

## Class
- Cardiovascular agent
- DG01456  Adrenergic receptor agonist
- DG01455  beta-Adrenergic receptor agonist
- DG01452  beta2-Adrenergic receptor agonist

This drug group is Arformoterol.
KEGG drug group DG01233

## Members
- D07463  Arformoterol (INN)
- D02981  Arformoterol tartrate (USAN)  <US>
